OptFlux repository model iNJ661m: Folate Metabolism
Organism: Mycobacterium tuberculosis H37Rv
19 reactions and 13 genes.

reaction | equation | compartment | EC | gene rule | PMID
4 amino 4 deoxychorismate synthase | chorismate + L-Glutamine => 4-amino-4-deoxychorismate + L-Glutamate | cytoplasm | 2.6.1.85 | trpG and Rv1005c | -
4 aminobenzoate synthase | 4-amino-4-deoxychorismate => 4-Aminobenzoate + H + Pyruvate | cytoplasm | 4.1.3.38 | Rv0812 | -
dihydropteroate synthase | 4-Aminobenzoate + 6-hydroxymethyl-dihydropterin-pyrophosphate => Dihydropteroate + Diphosphate | cytoplasm | 2.5.1.15 | folP2 or folP1 | -
dihydrofolate synthase | ATP + Dihydropteroate + L-Glutamate => ADP + 7-8-Dihydrofolate + H + Phosphate | cytoplasm | 6.3.2.12, 6.3.2.17 | folC | -
dihydrofolate reductase | 7-8-Dihydrofolate + H + Nicotinamide-adenine-dinucleotide-phosphate-reduced <=> Nicotinamide-adenine-dinucleotide-phosphate + 5-6-7-8-Tetrahydrofolate | cytoplasm | 1.5.1.3 | dfrA | -
methylenetetrahydrofolate dehydrogenase NADP | 5-10-Methylenetetrahydrofolate + Nicotinamide-adenine-dinucleotide-phosphate <=> 5-10-Methenyltetrahydrofolate + Nicotinamide-adenine-dinucleotide-phosphate-reduced | cytoplasm | 1.5.1.5 | folD | -
methenyltetrahydrofolate cyclohydrolase | H2O + 5-10-Methenyltetrahydrofolate <=> 10-Formyltetrahydrofolate + H | cytoplasm | 1.5.1.15, 3.5.4.9 | folD | -
formyltetrahydrofolate deformylase | 10-Formyltetrahydrofolate + H2O => Formate + H + 5-6-7-8-Tetrahydrofolate | cytoplasm | 3.5.1.10 | purU | -
Glycine Cleavage System | Glycine + Nicotinamide-adenine-dinucleotide + 5-6-7-8-Tetrahydrofolate => CO2 + 5-10-Methylenetetrahydrofolate + Nicotinamide-adenine-dinucleotide-reduced + Ammonium | cytoplasm | 1.4.4.2, 1.8.1.4, 2.1.2.10 | gcvH | -
5 10 methylenetetrahydrofolate reductase NADH | 2 H + 5-10-Methylenetetrahydrofolate + Nicotinamide-adenine-dinucleotide-reduced => 5-Methyltetrahydrofolate + Nicotinamide-adenine-dinucleotide | cytoplasm | 1.5.1.20 | - | -
TetrahydrofolateL glutamate gamma ligase ADP forming | ATP + L-Glutamate + 5-6-7-8-Tetrahydrofolate <=> ADP + H + Phosphate + Tetrahydrofolyl-Glu-2 | cytoplasm | 6.3.2.17 | folC | -
dihydropteroate synthase | 2-Amino-4-hydroxy-6-hydroxymethyl-7-8-dihydropteridine-diphosphate + 4-Aminobenzoate => Dihydropteroate + Diphosphate | cytoplasm | 2.5.1.15 | folP2 or folP1 | -
GTP cyclohydrolase I | GTP + H2O => 2-Amino-4-hydroxy-6-erythro-1-2-3-trihydroxypropyl-dihydropteridine-triphosphate + Formate + H | cytoplasm | 3.5.4.16 | folE | -
Dihydroneopterin triphosphate pyrophosphatase | 2-Amino-4-hydroxy-6-erythro-1-2-3-trihydroxypropyl-dihydropteridine-triphosphate + H2O => Dihydroneopterin-monophosphate + H + Diphosphate | cytoplasm | 3.6.1.67 | - | -
Dihydroneopterin monophosphate dephosphorylase | Dihydroneopterin-monophosphate + H2O => Dihydroneopterin + Phosphate | cytoplasm | 3.6.1, 3.6.1.- | - | -
dihydroneopterin aldolase | Dihydroneopterin => 2-Amino-4-hydroxy-6-hydroxymethyl-7-8-dihydropteridine + Glycolaldehyde + H | cytoplasm | - | folB | -
2 amino 4 hydroxy 6 hydroxymethyldihydropteridine diphosphokinase | 2-Amino-4-hydroxy-6-hydroxymethyl-7-8-dihydropteridine + ATP => 2-Amino-4-hydroxy-6-hydroxymethyl-7-8-dihydropteridine-diphosphate + AMP + H | cytoplasm | - | folK | -
dihydroneopterin aldolase | Dihydroneopterin => 6-hydroxymethyl-dihydropterin + Glycolaldehyde | cytoplasm | - | folB | -
6 hydroxymethyl dihydropterin pyrophosphokinase | 6-hydroxymethyl-dihydropterin + ATP => 6-hydroxymethyl-dihydropterin-pyrophosphate + AMP + H | cytoplasm | 2.7.6.3 | - | -